Relations of Homo sapiens ZWILCH in Comparative Toxicogenomics Database, through Pathway Commons

ZWILCH is affected by 17beta-estradiol [PMID 19167446]; 2,3,7,8-tetrachlorodibenzodioxine [PMID 21802500]; 2-methylcholine [PMID 21179406]; 4,4'-sulfonyldiphenol [PMID 27685785]; CH-223191 [PMID 28655636]; Dasatinib [PMID 20579391]; Enterolactone [PMID 19167446]; Resveratrol [PMID 19167446]; SP2509 [PMID 29581250]; Zinc deficiency [PMID 18356318]; aflatoxin B1 [PMID 20106945]; all-trans-retinoic acid [PMID 21934132, 33167477]; aristolochic acid A [PMID 33212167]; azathioprine [PMID 22623647]; benzo[a]pyrene [PMID 19770486, 20713471, 21802500, 27901495, 32234424, 32417428]; benzo[a]pyrene diol epoxide I [PMID 19150397]; bisphenol A [PMID 25181051, 26982218, 29275510, 32156529, 33376534]; cadmium dichloride [PMID 18560533]; caffeine [PMID 35688186]; calcitriol [PMID 21592394]; cisplatin [PMID 27594783]; cobalt dichloride [PMID 19320972, 19376846]; coumarin [PMID 35688186]; coumestrol [PMID 19167446]; cyclosporin A [PMID 20106945, 21632981].
ZWILCH is affected by dicrotophos [PMID 28302478]; hydrogen peroxide [PMID 20044591]; ivermectin [PMID 32959892]; nickel atom [PMID 25583101]; piroxicam [PMID 21858171]; quercetin [PMID 21632981]; rotenone [PMID 33512557]; silicon dioxide [PMID 25351596]; sodium dodecyl sulfate [PMID 31734321]; sunitinib [PMID 31533062]; testosterone [PMID 21592394]; trichostatin A [PMID 28542535].